A KEGG ortholog group

Name of this ortholog: Mas-related G protein-coupled receptor member G
KEGG ortholog K08395
Symbol: MRGPRG

Genes in model organisms
* Homo sapiens (human): MRGPRG
* Rattus norvegicus (rat): Mrgprg, Mrgprgl1
